Ortholog: Simplexvirus transcriptional regulator ICP22
KEGG ortholog K19441
Symbol: US1

Pathways
  Herpes simplex virus 1 infection (map05168)

Networks
  Herpes simplex virus 1 (HSV-1) (nt06168)
  HSV VP16 to Oct-1-mediated transcription (N00588)

Functional classification
  KEGG Orthology (KO) > Brite Hierarchies > Viral protein families > Viral proteins
  Viral proteins > dsDNA viruses > Human herpes simplex virus 1/2

References
  Orlando JS et al. The products of the herpes simplex virus type 1 immediate-early US1/US1.5 genes downregulate levels of S-phase-specific cyclins and facilitate virus replication in S-phase Vero cells. J Virol 80:4005-16 (2006) doi:10.1128/JVI.80.8.4005-4016.2006
